# succinate dehydrogenase
EC 1.3.5.1
Class: Oxidoreductases > Acting on the CH-CH group of donors > With a quinone or related compound as acceptor
Systematic name: succinate:quinone oxidoreductase
Also called: succinate dehydrogenase (quinone); succinate dehydrogenase (ubiquinone); succinic dehydrogenase; complex II (ambiguous); succinate dehydrogenase complex; SDH (ambiguous); succinate:ubiquinone oxidoreductase; fumarate reductase (quinol); FRD; menaquinol-fumarate oxidoreductase; succinate dehydrogenase (menaquinone); succinate:menaquinone oxidoreductase; fumarate reductase (menaquinone)

Reaction:
* succinate + a quinone = fumarate + a quinol

Reactions in KEGG:
* Quinone + Succinate <=> Hydroquinone + Fumarate (R02164)
* Ubiquinone + Succinate <=> Ubiquinol + Fumarate (R13223)

Substrates:
* succinate; quinone

Products:
* fumarate; quinol

Pathways:
* Citrate cycle (TCA cycle) (map00020)
* Oxidative phosphorylation (map00190)
* Pyruvate metabolism (map00620)
* Butanoate metabolism (map00650)
* Carbon fixation pathways in prokaryotes (map00720)
* Metabolic pathways (map01100)
* Biosynthesis of secondary metabolites (map01110)
* Microbial metabolism in diverse environments (map01120)

Comment:
* A complex generally comprising an FAD-containing component that also binds the carboxylate substrate (A subunit), a component that contains three different iron-sulfur centers [2Fe-2S], [4Fe-4S], and [3Fe-4S] (B subunit), and a hydrophobic membrane-anchor component (C, or C and D subunits) that is also the site of the interaction with quinones. The enzyme is found in the inner mitochondrial membrane in eukaryotes and the plasma membrane of bacteria and archaea, with the hydrophilic domain extending into the mitochondrial matrix and the cytoplasm, respectively. Under aerobic conditions the enzyme catalyses succinate oxidation, a key step in the citric acid (TCA) cycle, transferring the electrons to quinones in the membrane, thus linking the TCA cycle with the aerobic respiratory chain (where it is known as complex II). Under anaerobic conditions the enzyme functions as a fumarate reductase, transferring electrons from the quinol pool to fumarate, and participating in anaerobic respiration with fumarate as the terminal electron acceptor. The enzyme interacts with the quinone produced by the organism, such as ubiquinone, menaquinone, caldariellaquinone, thermoplasmaquinone, rhodoquinone etc. Some of the enzymes contain two heme subunits in their membrane anchor subunit. These enzymes catalyse an electrogenic reaction and are thus classified as EC 7.1.1.12, succinate dehydrogenase (electrogenic, proton-motive force generating).

Orthologs:
* succinate dehydrogenase iron-sulfur subunit (frdB, fdrB, K25995)
* succinate dehydrogenase (ubiquinone) flavoprotein subunit (SDHA, SDH1, K00234): human SDHA; budding yeast SDH9, SDH1; Arabidopsis SDH1-2, SDH1-1
* succinate dehydrogenase (ubiquinone) iron-sulfur subunit (SDHB, SDH2, K00235): human SDHB; budding yeast SDH2; Arabidopsis SDH2-1, SDH2-2, SDH2-3
* succinate dehydrogenase iron-sulfur subunit (sdhB, frdB, K00240): E. coli sdhB
* succinate dehydrogenase iron-sulfur subunit (frdB, K00245): E. coli frdB
* succinate dehydrogenase flavoprotein subunit (frdA, K00244): E. coli frdA
* succinate dehydrogenase flavoprotein subunit (sdhA, frdA, K00239): E. coli sdhA
* succinate dehydrogenase flavoprotein subunit (frdA, fdrA, K00233)

History:
* EC 1.3.5.1 created 1983 (EC 1.3.99.1 created 1961, incorporated 2014, EC 1.3.5.4 created 2010, incorporated 2022), modified 2022

References:
* Kita K et al. One-step purification from Escherichia coli of complex II (succinate: ubiquinone  oxidoreductase) associated with succinate-reducible cytochrome b556. J Biol Chem 264:2672-7 (1989) PMID:2644269
* Van Hellemond JJ and Tielens AG. Expression and functional properties of fumarate reductase. Biochem J 304 ( Pt 2):321-31 (1994) PMID:7998964
* Iverson TM et al. Structure of the Escherichia coli fumarate reductase respiratory complex. Science 284:1961-6 (1999) PMID:10373108
* Cecchini G et al. Succinate dehydrogenase and fumarate reductase from Escherichia coli. Biochim Biophys Acta 1553:140-57 (2002) PMID:11803023
* Figueroa P et al. The four subunits of mitochondrial respiratory complex II are encoded by multiple nuclear genes and targeted to mitochondria in Arabidopsis thaliana. Plant Mol Biol 50:725-34 (2002) PMID:12374303
* Cecchini G. Function and structure of complex II of the respiratory chain. Annu Rev Biochem 72:77-109 (2003) PMID:14527321
* Oyedotun KS and Lemire BD. The quaternary structure of the Saccharomyces cerevisiae succinate dehydrogenase. Homology modeling, cofactor docking, and molecular dynamics simulation studies. J Biol Chem 279:9424-31 (2004) PMID:14672929
* Kurokawa T and Sakamoto J. Purification and characterization of succinate:menaquinone oxidoreductase from Corynebacterium glutamicum. Arch Microbiol 183:317-24 (2005) PMID:15883782
* Iwata F et al. Change of subunit composition of mitochondrial complex II (succinate-ubiquinone reductase/quinol-fumarate reductase) in Ascaris suum during the migration in the experimental host. Parasitol Int 57:54-61 (2008) PMID:17933581
